Organism: Homo sapiens
Source: CollecTRI2
Regulator class: transcription cofactor
Content: signed links from curated resources and from text mining of abstracts (ExTRI2); counts in brackets are statements of an increase or a decrease

Activated targets (14):
- MAD2L1 (mitotic arrest deficient 2 like 1): ExTRI2 (2 up, 0 down); PMID 35846880
- MYOG (myogenin): ExTRI2 (2 up, 0 down); PMID 21892963
- TYMS (thymidylate synthetase): ExTRI2; PMID 36052716
- EGR3 (early growth response 3): ExTRI2; PMID 32001672
- POLA2 (DNA polymerase alpha 2, accessory subunit): ExTRI2; PMID 36052716
- CCND1 (cyclin D1): ExTRI2; PMID 30688289
- PGF (placental growth factor): ExTRI2 (2 up, 0 down); PMID 33143661
- PKMYT1 (protein kinase, membrane associated tyrosine/threonine 1): ExTRI2 (2 up, 0 down); PMID 35846880
- CCNB1 (cyclin B1): ExTRI2 (2 up, 0 down); PMID 35846880
- DLG4 (discs large MAGUK scaffold protein 4): ExTRI2; PMID 23932971
- CCNA2 (cyclin A2): ExTRI2 (2 up, 0 down); PMID 35846880
- COL1A1 (collagen type I alpha 1 chain): ExTRI2; PMID 27823969
- IFNB1 (interferon beta 1): ExTRI2; PMID 25687760
- COL3A1 (collagen type III alpha 1 chain): ExTRI2; PMID 27823969

Repressed targets (16):
- CCN2 (cellular communication network factor 2): ExTRI2 (0 up, 2 down); PMID 35568721
- NODAL (nodal growth differentiation factor): ExTRI2; PMID 20227405
- PPARG (peroxisome proliferator activated receptor gamma): ExTRI2; PMID 27823969
- BAX (BCL2 associated X, apoptosis regulator): ExTRI2; PMID 30688289
- SIX2 (SIX homeobox 2): ExTRI2; PMID 32554463
- CDKN2A (cyclin dependent kinase inhibitor 2A): ExTRI2 (0 up, 2 down); PMID 26118502, 32820269
- RUNX1T1 (RUNX1 partner transcriptional co-repressor 1): ExTRI2 (0 up, 2 down); PMID 31699991
- RUNX2 (RUNX family transcription factor 2): ExTRI2; PMID 27216774
- TNF (tumor necrosis factor): ExTRI2 (1 up, 1 down); PMID 29768655, 25687760, 30688289
- IL6 (interleukin 6): ExTRI2 (1 up, 1 down); PMID 30688289, 25687760
- CDKN1C (cyclin dependent kinase inhibitor 1C): ExTRI2; PMID 27216774
- RUNX1 (RUNX family transcription factor 1): ExTRI2 (0 up, 2 down); PMID 31699991
- TOLLIP (toll interacting protein): ExTRI2 (0 up, 4 down); PMID 25687760
- IL1B (interleukin 1 beta): ExTRI2; PMID 30688289
- HEY1 (hes related family bHLH transcription factor with YRPW motif 1): ExTRI2; PMID 32554463
- RB1 (RB transcriptional corepressor 1): ExTRI2; PMID 36857183

Targets with no sign in the literature, given a positive sign by the database's default rules (6):
- CKM (creatine kinase, M-type): ExTRI2; PMID 21892963
- CTNNBIP1 (catenin beta interacting protein 1): ExTRI2; PMID 36738224
- EZH2 (enhancer of zeste 2 polycomb repressive complex 2 subunit): ExTRI2; PMID 19026781
- JARID2 (jumonji and AT-rich interaction domain containing 2): ExTRI2; PMID 24352422
- KDM3A (lysine demethylase 3A): ExTRI2; PMID 35568721
- NRN1 (neuritin 1): ExTRI2; PMID 33678755

Regulator: EZH1 (enhancer of zeste 1 polycomb repressive complex 2 subunit)
